Antigen-presenting glycoprotein CD1d (gene CD1D, UniProt P15813, HMDBP02783, locus 1q22-q23); also called CD1d antigen, R3G1

Organism: Homo sapiens
Type: enzyme
Location: Cell membrane; Endosome membrane; Single-pass type I membrane protein; Lysosome membrane
General function: Involved in immune response
Specific function: Antigen-presenting protein that binds self and non-self glycolipids and presents them to T-cell receptors on natural killer T-cells
Domains: C1-set (PF07654)

Associated metabolites:
Cer(d18:1/12:0); Cer(d18:1/18:1(9Z)); Cer(d18:1/16:0); Cer(d18:1/18:0); Cer(d18:1/20:0); Cer(d18:1/22:0); Cer(d18:1/24:1(15Z)); Cer(d18:1/26:0); Cer(d18:1/24:0); Cer(d18:1/25:0); Cer(t18:0/16:0); Cer(d18:1/23:0); Cer(d18:0/12:0); Cer(d18:0/14:0); Cer(d18:0/16:0); Cer(d18:0/18:0); Cer(d18:0/18:1(11Z)); Cer(d18:0/18:1(9Z)); Cer(d18:0/20:0); Cer(d18:0/22:0); Cer(d18:0/22:1(13Z)); Cer(d18:0/23:0); Cer(d18:0/24:0); Cer(d18:0/24:1(15Z)); Cer(d18:0/25:0); Cer(d18:0/26:0); Cer(d18:0/26:1(17Z)); Cer(d18:1/14:0); Cer(d18:1/18:1(11Z)); Cer(d18:1/22:1(13Z)); Sphingosine; Sphingosine 1-phosphate; Glucosylsphingosine; Galactosylsphingosine; Phytosphingosine; Phytosphingosine-1-P; Sphinganine; Sphinganine 1-phosphate; 3-Dehydrosphinganine; 3-O-Sulfogalactosylceramide (d18:1/24:0); Galabiosylceramide (d18:1/9Z-18:1); Galabiosylceramide (d18:1/16:0); Galabiosylceramide (d18:1/18:0); Galabiosylceramide (d18:1/20:0); Galabiosylceramide (d18:1/22:0); Galabiosylceramide (d18:1/24:1(15Z)); Galabiosylceramide (d18:1/26:1(17Z)); Galabiosylceramide (d18:1/26:0); Galabiosylceramide (d18:1/24:0); Galabiosylceramide (d18:1/25:0); LacCer(d18:1/12:0); LacCer(d18:1/24:1(15Z)); LacCer(d18:1/26:1(17Z)); LacCer(d18:1/26:0); LacCer(d18:1/25:0); Trihexosylceramide (d18:1/12:0); Trihexosylceramide (d18:1/9Z-18:1); Trihexosylceramide (d18:1/16:0); Trihexosylceramide (d18:1/18:0); Trihexosylceramide (d18:1/20:0); Trihexosylceramide (d18:1/22:0); Trihexosylceramide (d18:1/24:1(15Z)); Trihexosylceramide (d18:1/26:1(17Z)); Trihexosylceramide (d18:1/24:0); Trihexosylceramide (d18:1/25:0); Tetrahexosylceramide (d18:1/12:0); Tetrahexosylceramide (d18:1/9Z-18:1); Tetrahexosylceramide (d18:1/16:0); Tetrahexosylceramide (d18:1/18:0); Tetrahexosylceramide (d18:1/20:0); Tetrahexosylceramide (d18:1/22:0); Tetrahexosylceramide (d18:1/24:1(15Z)); Tetrahexosylceramide (d18:1/26:1(17Z)); Tetrahexosylceramide (d18:1/26:0); Tetrahexosylceramide (d18:1/24:0); Tetrahexosylceramide (d18:1/25:0); GlcCer(d18:1/12:0); GlcCer(d18:1/9Z-18:1); GlcCer(d18:1/16:0); GlcCer(d18:1/18:0); GlcCer(d18:1/20:0); GlcCer(d18:1/22:0); GlcCer(d18:1/24:1(15Z)); GlcCer(d18:1/26:1(17Z)); GlcCer(d18:1/26:0); GlcCer(d18:1/24:0); GlcCer(d18:1/25:0); LacCer(d18:1/16:0); Dihydroceramide; Galactosylceramide (d18:1/16:0); Galactosylceramide (d18:1/18:0); Galactosylceramide (d18:1/20:0); Galactosylceramide (d18:1/22:0); Galactosylceramide (d18:1/24:1(15Z)); Galactosylceramide (d18:1/26:1(17Z)); Galactosylceramide (d18:1/18:1(9Z)); LacCer(d18:1/18:0); Lactosyceramide (d18:1/18:1(9Z)); LacCer(d18:1/22:0); LacCer(d18:1/24:0); Inositol-P-ceramide; Mannosyl-diinositol-phosphorylceramide; Mannosyl-inositol-phosphorylceramide; 3-O-Sulfogalactosylceramide (d18:1/12:0); 3-O-Sulfogalactosylceramide (d18:1/14:0); 3-O-Sulfogalactosylceramide (d18:1/16:0); 3-O-Sulfogalactosylceramide (d18:1/18:0); 3-O-Sulfogalactosylceramide (d18:1/20:0); 3-O-Sulfogalactosylceramide (d18:1/22:0); 3-O-Sulfogalactosylceramide (d18:1/18:1(9Z)); 3-O-Sulfogalactosylceramide (d18:1/24:1(15Z)); 3-O-Sulfogalactosylceramide (d18:1/26:1(17Z)); Galactosylceramide (d18:1/12:0); Galactosylceramide (d18:1/14:0); SM(d18:1/18:0); SM(d18:0/16:0); SM(d18:1/16:0); SM(d16:1/24:1(15Z)); SM(d17:1/24:0); SM(d17:1/24:1(15Z)); SM(d18:1/24:0); SM(d18:1/26:0); SM(d19:1/24:1(15Z)); SM(d18:0/12:0); SM(d18:0/14:0); SM(d18:0/18:0); SM(d18:0/18:1(11Z)); SM(d18:0/18:1(9Z)); SM(d18:0/20:0); SM(d18:0/22:0); SM(d18:0/22:1(13Z)); SM(d18:0/23:0); SM(d18:0/24:0); SM(d18:0/24:1(15Z)); SM(d18:1/12:0); SM(d18:1/14:0); SM(d18:1/18:1(11Z)); SM(d18:1/18:1(9Z)); SM(d18:1/20:0); SM(d18:1/22:0); SM(d18:1/22:1(13Z)); SM(d18:1/23:0); SM(d18:1/24:1(15Z)); N-Glycoloylganglioside GM2; N-Glycoloylganglioside GM1; Ganglioside GM3 (d18:1/12:0); Ganglioside GM3 (d18:1/9Z-18:1); Ganglioside GM3 (d18:1/16:0); Ganglioside GM3 (d18:1/18:0); Ganglioside GM3 (d18:1/20:0); Ganglioside GM3 (d18:1/22:0); Ganglioside GM3 (d18:1/24:1(15Z)); Ganglioside GM3 (d18:1/26:1(17Z))); Ganglioside GM3 (d18:1/26:0); Ganglioside GM3 (d18:1/24:0); Ganglioside GM3 (d18:1/25:0); Ganglioside GM1 (18:1/12:0); Ganglioside GM1 (18:1/9Z-18:1); Ganglioside GM1 (18:1/16:0); Ganglioside GM1 (18:1/18:0); Ganglioside GM1 (18:1/20:0); Ganglioside GM1 (18:1/22:0); Ganglioside GM1 (d18:1/24:1(15Z)); Ganglioside GM1 (d18:1/26:1(17Z))); Ganglioside GM1 (d18:1/26:0); Ganglioside GM1 (d18:1/24:0); Ganglioside GM1 (d18:1/25:0); Ganglioside GM2 (d18:1/12:0); Ganglioside GM2 (d18:1/9Z-18:1); Ganglioside GM2 (d18:1/16:0); Ganglioside GM2 (d18:1/18:0); Ganglioside GM2 (d18:1/20:0); Ganglioside GM2 (d18:1/22:0); Ganglioside GM2 (d18:1/24:1(15Z)); Ganglioside GM2 (d18:1/26:1(17Z)); Ganglioside GM2 (d18:1/26:0); Ganglioside GM2 (d18:1/24:0); Ganglioside GM2 (d18:1/25:0); Ganglioside GM1 (d18:0/12:0); Ganglioside GM1 (d18:0/14:0); Ganglioside GM1 (d18:0/16:0); Ganglioside GM1 (d18:0/18:0); Ganglioside GM1 (d18:0/18:1(11Z)); Ganglioside GM1 (d18:0/18:1(9Z)); Ganglioside GM1 (d18:0/20:0); Ganglioside GM1 (d18:0/22:0); Ganglioside GM1 (d18:0/22:1(13Z)); Ganglioside GM1 (d18:0/23:0); Ganglioside GM1 (d18:0/24:0); Ganglioside GM1 (d18:0/24:1(15Z)); Ganglioside GM1 (d18:0/25:0); Ganglioside GM1 (d18:0/26:0); Ganglioside GM1 (d18:0/26:1(17Z)); Ganglioside GM1 (d18:1/14:0); Ganglioside GM1 (d18:1/18:1(11Z)); Ganglioside GM1 (d18:1/22:1(13Z)); Ganglioside GM1 (d18:1/23:0); Ganglioside GM2 (d18:0/12:0); Ganglioside GM2 (d18:0/14:0); Ganglioside GM2 (d18:0/16:0); Ganglioside GM2 (d18:0/18:0); Ganglioside GM2 (d18:0/18:1(11Z)); Ganglioside GM2 (d18:0/18:1(9Z)); Ganglioside GM2 (d18:0/20:0); Ganglioside GM2 (d18:0/22:0); Ganglioside GM2 (d18:0/22:1(13Z)); Ganglioside GM2 (d18:0/23:0); Ganglioside GM2 (d18:0/24:0); Ganglioside GM2 (d18:0/24:1(15Z)); Ganglioside GM2 (d18:0/25:0); Ganglioside GM2 (d18:0/26:0); Ganglioside GM2 (d18:0/26:1(17Z)); Ganglioside GM2 (d18:1/14:0); Ganglioside GM2 (d18:1/18:1(11Z)); Ganglioside GM2 (d18:1/22:1(13Z)); Ganglioside GM2 (d18:1/23:0); Ganglioside GM3 (d18:0/12:0); Ganglioside GM3 (d18:0/14:0); Ganglioside GM3 (d18:0/16:0); Ganglioside GM3 (d18:0/18:0); Ganglioside GM3 (d18:0/18:1(11Z)); Ganglioside GM3 (d18:0/18:1(9Z)); Ganglioside GM3 (d18:0/20:0); Ganglioside GM3 (d18:0/22:0); Ganglioside GM3 (d18:0/22:1(13Z)); Ganglioside GM3 (d18:0/23:0); Ganglioside GM3 (d18:0/24:0); Ganglioside GM3 (d18:0/24:1(15Z)); Ganglioside GM3 (d18:0/25:0); Ganglioside GM3 (d18:0/26:0); Ganglioside GM3 (d18:0/26:1(17Z)); Ganglioside GM3 (d18:1/14:0); Ganglioside GM3 (d18:1/18:1(11Z)); Ganglioside GM3 (d18:1/22:1(13Z)); Ganglioside GM3 (d18:1/23:0); Ganglioside GT1b (d18:0/12:0); Ganglioside GT1b (d18:0/14:0); Ganglioside GT1b (d18:0/16:0); Ganglioside GT1b (d18:0/18:0); Ganglioside GT1b (d18:0/18:1(11Z)); Ganglioside GT1b (d18:0/18:1(9Z)); Ganglioside GT1b (d18:0/20:0); Ganglioside GT1b (d18:0/22:0); Ganglioside GT1b (d18:0/22:1(13Z)); Ganglioside GT1b (d18:0/23:0); Ganglioside GT1b (d18:0/24:0); Ganglioside GT1b (d18:0/24:1(15Z)); Ganglioside GT1b (d18:0/25:0); Ganglioside GT1b (d18:0/26:0); Ganglioside GT1b (d18:0/26:1(17Z)); Ganglioside GT1b (d18:1/12:0); Ganglioside GT1b (d18:1/14:0); Ganglioside GT1b (d18:1/16:0); Ganglioside GT1b (d18:1/18:0); Ganglioside GT1b (d18:1/18:1(11Z)); Ganglioside GT1b (d18:1/18:1(9Z)); Ganglioside GT1b (d18:1/20:0); Ganglioside GT1b (d18:1/22:0); Ganglioside GT1b (d18:1/22:1(13Z)); Ganglioside GT1b (d18:1/23:0); Ganglioside GT1b (d18:1/24:0); Ganglioside GT1b (d18:1/24:1(15Z)); Ganglioside GT1b (d18:1/25:0); Ganglioside GT1b (d18:1/26:0); Ganglioside GT1b (d18:1/26:1(17Z)); Ganglioside GT1c (d18:0/12:0); Ganglioside GT1c (d18:0/14:0); Ganglioside GT1c (d18:0/16:0); Ganglioside GT1c (d18:0/18:0); Ganglioside GT1c (d18:0/18:1(11Z)); Ganglioside GT1c (d18:0/18:1(9Z)); Ganglioside GT1c (d18:0/20:0); Ganglioside GT1c (d18:0/22:0); Ganglioside GT1c (d18:0/22:1(13Z)); Ganglioside GT1c (d18:0/23:0); Ganglioside GT1c (d18:0/24:0); Ganglioside GT1c (d18:0/24:1(15Z)); Ganglioside GT1c (d18:0/25:0); Ganglioside GT1c (d18:0/26:0); Ganglioside GT1c (d18:0/26:1(17Z)); Ganglioside GT1c (d18:1/12:0); Ganglioside GT1c (d18:1/14:0); Ganglioside GT1c (d18:1/16:0); Ganglioside GT1c (d18:1/18:0); Ganglioside GT1c (d18:1/18:1(11Z)); Ganglioside GT1c (d18:1/18:1(9Z)); Ganglioside GT1c (d18:1/20:0); Ganglioside GT1c (d18:1/22:0); Ganglioside GT1c (d18:1/22:1(13Z)); Ganglioside GT1c (d18:1/23:0); Ganglioside GT1c (d18:1/24:0); Ganglioside GT1c (d18:1/24:1(15Z)); Ganglioside GT1c (d18:1/25:0); Ganglioside GT1c (d18:1/26:0); Ganglioside GT1c (d18:1/26:1(17Z)); Ganglioside GT2 (d18:0/12:0); Ganglioside GT2 (d18:0/14:0); Ganglioside GT2 (d18:0/16:0); Ganglioside GT2 (d18:0/18:0); Ganglioside GT2 (d18:0/18:1(11Z)); Ganglioside GT2 (d18:0/18:1(9Z)); Ganglioside GT2 (d18:0/20:0); Ganglioside GT2 (d18:0/22:0); Ganglioside GT2 (d18:0/22:1(13Z)); Ganglioside GT2 (d18:0/23:0); Ganglioside GT2 (d18:0/24:0); Ganglioside GT2 (d18:0/24:1(15Z)); Ganglioside GT2 (d18:0/25:0); Ganglioside GT2 (d18:0/26:0); Ganglioside GT2 (d18:0/26:1(17Z)); Ganglioside GT2 (d18:1/12:0); Ganglioside GT2 (d18:1/14:0); Ganglioside GT2 (d18:1/16:0); Ganglioside GT2 (d18:1/18:0); Ganglioside GT2 (d18:1/18:1(11Z)); Ganglioside GT2 (d18:1/18:1(9Z)); Ganglioside GT2 (d18:1/20:0); Ganglioside GT2 (d18:1/22:0); Ganglioside GT2 (d18:1/22:1(13Z)); Ganglioside GT2 (d18:1/23:0); Ganglioside GT2 (d18:1/24:0); Ganglioside GT2 (d18:1/24:1(15Z)); Ganglioside GT2 (d18:1/25:0); Ganglioside GT2 (d18:1/26:0); Ganglioside GT2 (d18:1/26:1(17Z)); Ganglioside GT3 (d18:0/12:0); Ganglioside GT3 (d18:0/14:0); Ganglioside GT3 (d18:0/16:0); Ganglioside GT3 (d18:0/18:0); Ganglioside GT3 (d18:0/18:1(11Z)); Ganglioside GT3 (d18:0/18:1(9Z)); Ganglioside GT3 (d18:0/20:0); Ganglioside GT3 (d18:0/22:0); Ganglioside GT3 (d18:0/22:1(13Z)); Ganglioside GT3 (d18:0/23:0); Ganglioside GT3 (d18:0/24:0); Ganglioside GT3 (d18:0/24:1(15Z)); Ganglioside GT3 (d18:0/25:0); Ganglioside GT3 (d18:0/26:0); Ganglioside GT3 (d18:0/26:1(17Z)); Ganglioside GT3 (d18:1/12:0); Ganglioside GT3 (d18:1/14:0); Ganglioside GT3 (d18:1/16:0); Ganglioside GT3 (d18:1/18:0); Ganglioside GT3 (d18:1/18:1(11Z)); Ganglioside GT3 (d18:1/18:1(9Z)); Ganglioside GT3 (d18:1/20:0); Ganglioside GT3 (d18:1/22:0); Ganglioside GT3 (d18:1/22:1(13Z)); Ganglioside GT3 (d18:1/23:0); Ganglioside GT3 (d18:1/24:0); Ganglioside GT3 (d18:1/24:1(15Z)); Ganglioside GT3 (d18:1/25:0); Ganglioside GT3 (d18:1/26:0); Ganglioside GT3 (d18:1/26:1(17Z)); Ganglioside GD3 (d18:1/12:0); Ganglioside GD3 (d18:1/9Z-18:1); Ganglioside GD3 (d18:1/16:0); Ganglioside GD3 (d18:1/18:0); Ganglioside GD3 (d18:1/20:0); Ganglioside GD3 (d18:1/22:0); Ganglioside GD3 (d18:1/24:1(15Z)); Ganglioside GD3 (d18:1/26:1(17Z)); Ganglioside GD3 (d18:1/26:0); Ganglioside GD3 (d18:1/24:0); Ganglioside GD3 (d18:1/25:0); Ganglioside GD2 (d18:1/12:0); Ganglioside GD2 (d18:1/9Z-18:1); Ganglioside GD2 (d18:1/16:0); Ganglioside GD2 (d18:1/18:0); Ganglioside GD2 (d18:1/20:0); Ganglioside GD2 (d18:1/22:0); Ganglioside GD2 (d18:1/24:1(15Z)); Ganglioside GD2 (d18:1/26:1(15Z)); Ganglioside GD2 (d18:1/26:0); Ganglioside GD2 (d18:1/24:0); Ganglioside GD2 (d18:1/25:0); Ganglioside GD1a (d18:0/12:0); Ganglioside GD1a (d18:0/14:0); Ganglioside GD1a (d18:0/16:0); Ganglioside GD1a (d18:0/18:0); Ganglioside GD1a (d18:0/18:1(11Z)); Ganglioside GD1a (d18:0/18:1(9Z)); Ganglioside GD1a (d18:0/20:0); Ganglioside GD1a (d18:0/22:0); Ganglioside GD1a (d18:0/22:1(13Z)); Ganglioside GD1a (d18:0/23:0); Ganglioside GD1a (d18:0/24:0); Ganglioside GD1a (d18:0/24:1(15Z)); Ganglioside GD1a (d18:0/25:0); Ganglioside GD1a (d18:0/26:0); Ganglioside GD1a (d18:0/26:1(17Z)); Ganglioside GD1a (d18:1/12:0); Ganglioside GD1a (d18:1/14:0); Ganglioside GD1a (d18:1/16:0); Ganglioside GD1a (d18:1/18:0); Ganglioside GD1a (d18:1/18:1(11Z)); Ganglioside GD1a (d18:1/18:1(9Z)); Ganglioside GD1a (d18:1/20:0); Ganglioside GD1a (d18:1/22:0); Ganglioside GD1a (d18:1/22:1(13Z)); Ganglioside GD1a (d18:1/23:0); Ganglioside GD1a (d18:1/24:0); Ganglioside GD1a (d18:1/24:1(15Z)); Ganglioside GD1a (d18:1/25:0); Ganglioside GD1a (d18:1/26:0); Ganglioside GD1a (d18:1/26:1(17Z)); Ganglioside GD1b (d18:0/12:0); Ganglioside GD1b (d18:0/14:0); Ganglioside GD1b (d18:0/16:0); Ganglioside GD1b (d18:0/18:0); Ganglioside GD1b (d18:0/18:1(11Z)); Ganglioside GD1b (d18:0/18:1(9Z)); Ganglioside GD1b (d18:0/20:0); Ganglioside GD1b (d18:0/22:0); Ganglioside GD1b (d18:0/22:1(13Z)); Ganglioside GD1b (d18:0/23:0); Ganglioside GD1b (d18:0/24:0); Ganglioside GD1b (d18:0/24:1(15Z)); Ganglioside GD1b (d18:0/25:0); Ganglioside GD1b (d18:0/26:0); Ganglioside GD1b (d18:0/26:1(17Z)); Ganglioside GD1b (d18:1/12:0); Ganglioside GD1b (d18:1/14:0); Ganglioside GD1b (d18:1/16:0); Ganglioside GD1b (d18:1/18:0); Ganglioside GD1b (d18:1/18:1(11Z)); Ganglioside GD1b (d18:1/18:1(9Z)); Ganglioside GD1b (d18:1/20:0); Ganglioside GD1b (d18:1/22:0); Ganglioside GD1b (d18:1/22:1(13Z)); Ganglioside GD1b (d18:1/23:0); Ganglioside GD1b (d18:1/24:0); Ganglioside GD1b (d18:1/24:1(15Z)); Ganglioside GD1b (d18:1/25:0); Ganglioside GD1b (d18:1/26:0); Ganglioside GD1b (d18:1/26:1(17Z)); Ganglioside GD2 (d18:0/12:0); Ganglioside GD2 (d18:0/14:0); Ganglioside GD2 (d18:0/16:0); Ganglioside GD2 (d18:0/18:0); Ganglioside GD2 (d18:0/18:1(11Z)); Ganglioside GD2 (d18:0/18:1(9Z)); Ganglioside GD2 (d18:0/20:0); Ganglioside GD2 (d18:0/22:0); Ganglioside GD2 (d18:0/22:1(13Z)); Ganglioside GD2 (d18:0/23:0); Ganglioside GD2 (d18:0/24:0); Ganglioside GD2 (d18:0/24:1(15Z)); Ganglioside GD2 (d18:0/25:0); Ganglioside GD2 (d18:0/26:0); Ganglioside GD2 (d18:0/26:1(17Z)); Ganglioside GD2 (d18:1/14:0); Ganglioside GD2 (d18:1/18:1(11Z)); Ganglioside GD2 (d18:1/22:1(13Z)); Ganglioside GD2 (d18:1/23:0); Ganglioside GD3 (d18:0/12:0); Ganglioside GD3 (d18:0/14:0); Ganglioside GD3 (d18:0/16:0); Ganglioside GD3 (d18:0/18:0); Ganglioside GD3 (d18:0/18:1(11Z)); Ganglioside GD3 (d18:0/18:1(9Z)); Ganglioside GD3 (d18:0/20:0); Ganglioside GD3 (d18:0/22:0); Ganglioside GD3 (d18:0/22:1(13Z)); Ganglioside GD3 (d18:0/23:0); Ganglioside GD3 (d18:0/24:0); Ganglioside GD3 (d18:0/24:1(15Z)); Ganglioside GD3 (d18:0/25:0); Ganglioside GD3 (d18:0/26:0); Ganglioside GD3 (d18:0/26:1(17Z)); Ganglioside GD3 (d18:1/14:0); Ganglioside GD3 (d18:1/18:1(11Z)); Ganglioside GD3 (d18:1/22:1(13Z)); Ganglioside GD3 (d18:1/23:0); Ganglioside GQ1c (d18:0/12:0); Ganglioside GQ1c (d18:0/14:0); Ganglioside GQ1c (d18:0/16:0); Ganglioside GQ1c (d18:0/18:0); Ganglioside GQ1c (d18:0/18:1(11Z)); Ganglioside GQ1c (d18:0/18:1(9Z)); Ganglioside GQ1c (d18:0/20:0); Ganglioside GQ1c (d18:0/22:0); Ganglioside GQ1c (d18:0/22:1(13Z)); Ganglioside GQ1c (d18:0/23:0); Ganglioside GQ1c (d18:0/24:0); Ganglioside GQ1c (d18:0/24:1(15Z)); Ganglioside GQ1c (d18:0/25:0); Ganglioside GQ1c (d18:0/26:0); Ganglioside GQ1c (d18:0/26:1(17Z)); Ganglioside GQ1c (d18:1/12:0); Ganglioside GQ1c (d18:1/14:0); Ganglioside GQ1c (d18:1/16:0); Ganglioside GQ1c (d18:1/18:0); Ganglioside GQ1c (d18:1/18:1(11Z)); Ganglioside GQ1c (d18:1/18:1(9Z)); Ganglioside GQ1c (d18:1/20:0); Ganglioside GQ1c (d18:1/22:0); Ganglioside GQ1c (d18:1/22:1(13Z)); Ganglioside GQ1c (d18:1/23:0); Ganglioside GQ1c (d18:1/24:0); Ganglioside GQ1c (d18:1/24:1(15Z)); Ganglioside GQ1c (d18:1/25:0); Ganglioside GQ1c (d18:1/26:0); Ganglioside GQ1c (d18:1/26:1(17Z)); SM(d18:1/26:1(17Z)); SM(d18:0/14:1(9Z)(OH)); SM(d18:0/16:1(9Z)(OH)); SM(d18:0/16:1(9Z)); SM(d18:0/20:2(11Z,14Z)); SM(d18:0/22:1(13Z)(OH)); SM(d18:0/22:2(13Z,16Z)(OH)); SM(d18:0/22:3(10Z,13Z,16Z)); SM(d18:0/24:1(15Z)(OH))

Gene Ontology:
Component: membrane; cell part
Process: antigen processing and presentation; immune system process; immune response

References:
PMID 19349973, PMID 15489334, PMID 16710414, PMID 2467814, PMID 10488738, PMID 3097645, PMID 2463622, PMID 9973405, PMID 11927549, PMID 16818729, PMID 17475845, PMID 16007090, PMID 17581592